Pdcl3 (MGI:MGI:1916083)
Organism: Mus musculus, Homo sapiens
Type: Gene Ontology causal activity model

Annotated activities:
- Pdcl3 acts causally upstream of or within positive regulation of angiogenesis [GO_REF:0000008]
- Pdcl3 acts causally upstream of or within positive regulation of endothelial cell proliferation [GO_REF:0000008]
- Pdcl3 acts causally upstream of or within regulation of peptidyl-tyrosine phosphorylation [GO_REF:0000008]
- Pdcl3 acts causally upstream of or within negative regulation of ubiquitin-dependent protein catabolic process [GO_REF:0000008]
- Pdcl3 has protein folding chaperone [GO_REF:0000008]
- Pdcl3 has vascular endothelial growth factor receptor 2 binding; input Kdr [PMID 23792958]